Organism: Candida albicans SC5314
Source: YEASTRACT+ (part 2 of 4)
Targets: 5338 genes: 0 with DNA binding evidence, 5338 with expression evidence, 0 with both
Sign: positive means that the factor raises the gene's expression

C2_03800C_A, C2_03900C_A, C2_03970W_A, C2_04100W_A, C2_04110W_A, C2_04130W_A, C2_04400W_A, C2_04410W_A, C2_04450W_A, C2_04480W_A, C2_04490W_A, C2_04500W_A, C2_04620W_A, C2_04750W_A, C2_04770W_A, C2_04780W_A, C2_04830W_A, C2_04870C_A, C2_05130W_A, C2_05170W_A, C2_05290C_A, C2_05580W_A, C2_05640W_A, OSH4, C2_05800C_A,
C2_05850C_A, C2_05990C_A, C2_06320W_A, C2_06570C_A, SKY2, C2_06630C_A, C2_06710W_A, C2_06780C_A, C2_06890C_A, C2_06990W_A, ZTA1, C2_07140W_A, C2_07220W_A, C2_07240C_A, C2_07250C_A, C2_07270W_A, C2_07280W_A, C2_07420W_A, C2_07440C_A, C2_07580W_A, C2_07610C_A, C2_07620W_A, C2_07640W_A, C2_07740W_A, C2_07790C_A,
C2_08100W_A, C2_08260W_A, C2_08330W_A, C2_08390W_A, C2_08420W_A, C2_08450W_A, C2_08620W_A, C2_08630C_A, C2_08690C_A, C2_08740W_A, C2_08850C_A, FPK1, IRF1, RPN12, C2_08990C_A, C2_09030W_A, C2_09040W_A, C2_09050C_A, C2_09070C_A, C2_09100C_A, C2_09110C_A, C2_09250W_A, C2_09420W_A, C2_09480W_A, C2_09560C_A,
C2_09590C_A, C2_09620W_A, C2_09650W_A, C2_09690C_A, C2_09710C_A, C2_09780C_A, C2_09810C_A, C2_09820W_A, C2_09930W_A, C2_09960W_A, C2_09970C_A, C2_09980W_A, C2_10010C_A, C2_10050W_A, C2_10060C_A, C2_10070W_A, C2_10130W_A, ECS1, C2_10160W_A, C2_10200W_A, C2_10460C_A, MIG2, C2_10670W_A, C2_10680W_A, C2_10700C_A,
C2_10720C_A, C2_10740C_A, C2_10820C_A, C2_10850C_A, C2_10860C_A, C3_00300W_A, C3_00310C_A, C3_00360W_A, C3_00590W_A, C3_00630W_A, C3_00640W_A, C3_00660W_A, EIS1, C3_00910W_A, C3_00990C_A, C3_01060W_A, C3_01130C_A, C3_01180C_A, C3_01210C_A, C3_01230C_A, C3_01260C_A, C3_01420C_A, C3_01440C_A, C3_01610W_A, C3_01620W_A,
C3_01720C_A, SCM3, C3_01790C_A, C3_01800C_A, C3_01820W_A, C3_01900C_A, C3_01940C_A, C3_01950C_A, C3_02060W_A, C3_02080W_A, C3_02120W_A, C3_02360C_A, C3_02390W_A, C3_02410C_A, STH1, YSY6, C3_02570W_A, C3_02580C_A, C3_02620C_A, NSG2, C3_02850C_A, C3_02880W_A, C3_02990C_A, C3_03150W_A, C3_03210W_A,
C3_03230C_A, DNF1, C3_03270W_A, C3_03370C_A, C3_03380W_A, C3_03410C_A, C3_03510C_A, C3_03670W_A, C3_03680W_A, C3_03760W_A, C3_03840C_A, C3_03930W_A, C3_04190W_A, C3_04410C_A, C3_04420W_A, C3_04630W_A, C3_04780C_A, C3_04790W_A, C3_04800C_A, C3_04810C_A, C3_04840C_A, C3_04870W_A, C3_04970C_A, C3_05080W_A, C3_05110W_A,
C3_05250C_A, C3_05280C_A, C3_05290C_A, C3_05320W_A, C3_05330C_A, C3_05360C_A, C3_05410W_A, C3_05450C_A, C3_05510W_A, C3_05750C_A, C3_05760W_A, C3_05850W_A, C3_05880C_A, HAL3, C3_05990C_A, C3_06040W_A, C3_06110C_A, C3_06280W_A, C3_06490W_A, C3_06610W_A, C3_06670C_A, C3_06700C_A, C3_06710W_A, C3_06730W_A, C3_06750W_A,
C3_06810W_A, C3_06860C_A, C3_06920W_A, C3_07030C_A, C3_07100C_A, C3_07170C_A, DRS2, C3_07280C_A, C3_07290W_A, C3_07330W_A, C3_07380W_A, C3_07430W_A, C3_07460W_A, C3_07630C_A, HIR3, C3_07740W_A, C3_07760C_A, C3_07770C_A, C3_07850W_A, VMA6, C4_00050W_A, C4_00070C_A, C4_00080C_A, C4_00100C_A, C4_00210W_A,
C4_00290C_A, C4_00320C_A, C4_00410W_A, C4_00500W_A, C4_00590C_A, C4_00770C_A, YPP1, C4_00840W_A, C4_00910C_A, C4_00920C_A, C4_00950C_A, C4_01020C_A, C4_01280C_A, C4_01290W_A, C4_01420W_A, C4_01510W_A, TAP42, C4_01760W_A, ATG11, C4_01800W_A, C4_01830C_A, C4_01840C_A, C4_01860C_A, C4_01950W_A, C4_02040W_A,
C4_02110W_A, C4_02150C_A, C4_02200C_A, C4_02210W_A, C4_02340W_A, C4_02420C_A, C4_02430W_A, C4_02460W_A, PRE7, C4_02660W_A, C4_02720C_A, C4_02740W_A, C4_02860W_A, C4_02930W_A, C4_02960W_A, C4_03000C_A, MGM1, C4_03050C_A, DNF3, C4_03130W_A, C4_03150W_A, C4_03160C_A, C4_03190W_A, C4_03230C_A, C4_03290W_A,
AIF1, C4_03600C_A, C4_03680C_A, C4_03770W_A, C4_03960W_A, C4_04010W_A, C4_04090C_A, C4_04140W_A, C4_04180C_A, C4_04190C_A, C4_04200C_A, C4_04230W_A, C4_04280C_A, C4_04440W_A, SAK1, C4_04560C_A, C4_04750W_A, C4_04800W_A, C4_04860W_A, C4_04980W_A, C4_05080C_A, C4_05180C_A, C4_05220C_A, C4_05260W_A, C4_05340W_A,
C4_05380C_A, C4_05390W_A, C4_05590W_A, SEG1, C4_05630W_A, C4_05730W_A, C4_05740C_A, C4_05790W_A, C4_05810W_A, C4_05970W_A, NUM11, C4_06420W_A, C4_06470W_A, C4_06650W_A, C4_06670W_A, C4_06690C_A, C4_06710W_A, C4_06730C_A, C4_06810C_A, SEM1, C4_07010C_A, C4_07060W_A, C4_07080C_A, BRR2, C4_07130W_A,
C4_07220C_A, C5_00040C_A, C5_00060C_A, C5_00080C_A, C5_00170W_A, C5_00250C_A, C5_00330C_A, C5_00400C_A, UBC13, DNF2, C5_00580W_A, C5_00600C_A, C5_00750C_A, C5_00780C_A, C5_01070C_A, C5_01230C_A, C5_01300C_A, C5_01350W_A, C5_01410C_A, C5_01440C_A, C5_01560C_A, C5_01590W_A, C5_01880C_A, C5_01980C_A, DOP1,
C5_02220C_A, PRE4, OPY1, SRG1, C5_02390C_A, C5_02400W_A, C5_02500C_A, C5_02510C_A, C5_02520W_A, C5_02580W_A, C5_02620C_A, C5_02640W_A, C5_02690W_A, HIR2, C5_02830W_A, SPT8, C5_03030W_A, C5_03040W_A, C5_03140C_A, C5_03260C_A, C5_03510C_A, C5_03520W_A, C5_03770C_A, C5_03810C_A, C5_03870C_A,
C5_03910C_A, C5_03930C_A, C5_03950W_A, C5_03960W_A, C5_03980W_A, C5_04030W_A, C5_04050W_A, C5_04150C_A, C5_04180W_A, C5_04260W_A, C5_04300C_A, C5_04320C_A, C5_04350C_A, C5_04390C_A, C5_04410C_A, C5_04420W_A, C5_04640C_A, C5_04690C_A, C5_04720C_A, C5_04870W_A, C5_04920C_A, C5_04940W_A, C5_04960W_A, C5_05020C_A, C5_05180W_A,
C5_05210W_A, C5_05360C_A, C5_05440C_A, C6_00730W_A, C6_01450C_A, GBU1, C6_03240W_A, C6_03260W_A, C6_03320W_A, C6_03880W_A, C6_04190C_A, C7_00310C_A, C7_01380W_A, C7_01390W_A, C7_02140W_A, C7_02420C_A, C7_02430C_A, C7_02600C_A, C7_02610C_A, C7_03150W_A, C7_03460W_A, C7_03480W_A, C7_03780C_A, C7_04070C_A, CAM1,
CAM1-1, CAP1, CAR2, CAS4, CAS5, CAT2, CAT8, CBK1, CBR1, CCC2, CCH1, CCS1, CCT2, CCT8, CDC11, CDC12, CDC15, CDC19, CDC24, CDC3, CDC39, CDC4, CDC42, CDC48, CDC53,
CDC68, CDR1, CDR11, CDR2, CEF3, CEK1, CFL1, CFL2, CGR1, CHA1, CHK1, CHS3, CHS4, CHS5, CHT2, CIP1, CIRT4B, CIT1, CKS1, CLA4, CLC1, CLG1, CLN3, CMK1, COF1,
COG4, COI1, CPA2, CPP1, CPR3, CPR6, CRC1, CRM1, CRZ1, CRZ2, CR_00040C_A, CR_00090C_A, CR_00130C_A, CR_00220W_A, CR_00230W_A, CR_00270C_A, CR_00280C_A, CR_00290W_A, CR_00370W_A, CR_00600C_A, VHR1, CAB3, CR_00990W_A, PRP40, CR_01080W_A,
TAF10, CR_01130W_A, CR_01170W_A, CR_01180W_A, CR_01280C_A, CR_01320C_A, CR_01350C_A, GPI15, CR_01490C_A, CR_01770C_A, CR_01790C_A, BIO4, BIO3, CR_02060W_A, CR_02300C_A, CR_02390W_A, CR_02410W_A, CR_02570C_A, CR_02670C_A, CR_02690W_A, CR_02780W_A, CR_02800C_A, CR_02880W_A, CR_02930W_A, CR_03130W_A,
CR_03260W_A, VHT1, CR_03520C_A, CR_03580C_A, CR_03600C_A, CR_03620C_A, CR_03690W_A, CR_03700C_A, SEC63, ARP5, CR_04230W_A, CR_04500C_A, CR_04610C_A, CR_04650W_A, INO80, CR_04730W_A, CR_04850C_A, CR_04860C_A, CR_04880W_A, BIR1, SAP155, CR_05310W_A, CR_05330W_A, CR_05460W_A, CR_05480W_A,
CR_05500C_A, CR_05710C_A, CR_05800C_A, CR_05860W_A, CR_05880W_A, CR_05980W_A, CR_06020W_A, CR_06040W_A, CR_06070W_A, CR_06090W_A, CR_06140W_A, CR_06260W_A, CR_06270W_A, CR_06290C_A, CR_06310W_A, HRD1, CR_06530W_A, CR_06550C_A, YBH3, CR_06570C_A, CR_06620W_A, CR_06820W_A, CR_06930W_A, CR_07110C_A, CR_07160C_A,
CR_07230W_A, CR_07250C_A, CR_07350W_A, CR_07480W_A, FUN30, CR_07780W_A, CR_07870W_A, CR_07910C_A, CR_08000C_A, CR_08050C_A, CR_08200C_A, CR_08300C_A, CR_08350W_A, CR_08550W_A, CR_08610W_A, CR_08670C_A, CR_08720W_A, CR_08830W_A, CR_09010C_A, CR_09070C_A, CR_09100C_A, CR_09150W_A, CR_09330C_A, CR_09410W_A, CR_09490W_A,
CR_09530C_A, CR_09620C_A, CR_09670C_A, CR_09750C_A, CR_09940W_A, CR_09990W_A, CR_10020C_A, CR_10060W_A, CR_10140W_A, CR_10230W_A, CR_10280W_A, CR_10290C_A, CR_10420W_A, CR_10600C_A, CR_10770W_A, CR_10800C_A, CSC25, CSH1, CSP2, CSR1, CST20, CTA3, CTA8, CTF18, CTN3,
CTP1, CUE5, CUP5, CWH41, CWH43, CWH8, CYB2, CYM1, CYP5, CYS3, CYS4, CYT1, CYT2, CZF1, DAD1, DAG7, DAO1, DAP1, DBP5, DCK1, DCK2, DCP2, DDR48, DED1, DEM1,
DFG5, DHH1, DIT2, DLD1, DLH1, DNM1, DOA1, DOA4, DOG1, DPM1, DQD1, DRE2, DSL1, DTD2, DUR1,2, DUR3, DUR32, DYN1, EAP1, EBP7, ECI1, ECM15, ECM17, ECM25, ECM29,
ECM33, ECM38, ECM4, EFG1, EFT2, EGD2, EHD3, EHT1, EMP24, END3, ENT3, ERG20, ERG26, ERG27, ERG3, ERG4, ERG7, ERG9, ERO1, ERP5, ERV1, ERV25, ERV29, ERV46, ESA1,
ESP1, EST3, ETR1, EXM2, FAA2-1, FAA21, FAB1, FAD1, FAS1, FAS2, FBA1, FBP1, FCR1, FCR3, FCY21, FDH1, FDH3, FEN1, FEN12, FET31, FET34, FET99, FGR13, FGR14, FGR22,
FGR23, FGR27, FGR34, FGR38, FGR43, FLC2, FLO8, FLO9, FMA1, FMO1, FOX2, FOX3, FRE10, FRE7, FRE9, FRP1, FRS2, FTH1, FTR1, FUM11, FUM12, FUN31, FZO1, GAD1, GAL102,
GAL4, GAL7, GAP4, GAT1, GCA2, GCN1, GCN2, GCN4, GCN5, GCS1, GCV3, GDB1, GDE1, GDH3, GDI1, GDS1, GEA2, GEF2, GFA1, GGA2, GIT1, GIT2, GIT3, GIT4, GLN1,
GLN3, GLO1, GLO2, GLO3, GLT1, GLY1, GND1, GOR1, GPA2, GPD1, GPI1, GPI8, GPM1, GPM2, GPR1, GPX3, GRE2, GRE3, GRP2, GRR1, GRS1, GRX3, GSC1, GSL2, GSP1,
GST2, GTT11, GTT12, GVP36, GYP1, GYP2, GYP8, HAC1, HAK1, HAP2, HAP3, HAP43, HDA1, HEM1, HEM15, HEX3, HFL2, HGC1, HGT18, HGT5, HGT7, HIS4, HNT1, HNT2, HOL2,
HOM2, HOM3, HOM6, HPD1, HRT2, HSE1, HSK3, HSP60, HSP70, HST2, HST7, HXT5, HYM1, HYR4, HYU1, IAH1, IDH1, IDH2, IDP1, IDP2, IFD6, IFE1, IFF6, IFF8, IFG3,
IFH1, IFI3, IFK2, IFR1, IFR2, IFU5, IHD2, ILV2, ILV3, ILV6, IML1, IML2, IMP1, INP51, IPK1, IPP1, IRA2, IRE1, ISN1, IST2, ITR1, JEM1, KAR2, KAR9, KEL1,
KEM1, KEX2, KGD1, KGD2, KIC1, KIN2, KIP4, KIS1, KIS2, KNS1, KRE5, KRE6, KSP1, KSR1, KTR2, LAG1, LAP3, LAP41, LCB2, LCB4, LEU1, LEU4, LEU42, LHS1, LIG4,
LIP4, LIP6, LIP7, LKH1, LPD1, LPG20, LRG1, LRO1, LSC1, LSC2, LSP1, LYS1, LYS12, LYS142, LYS143, LYS2, LYS22, LYS4, LYS9, MAL2, MAS2, MBF1, MCD4, MDH1, MDH1-1,
MDH1-3, MDL1, MDN1, MDS3, MEC1, MED14, MED15, MED5, MEP1, MES1, MET1, MET10, MET13, MET14, MET15, MET18, MET2, MET3, MET4, MET6, MFG1, MHP1, MID1, MIG1, MIS11,
MIS12, MIT1, MKC1, MKK2, MLP1, MLS1, MLT1, MMS22, MNN15, MNN21, MNN22, MNN24, MNR2, MNT1, MNT4, MODF, MOH1, MON2, MP65, MPT5, MRF1, MRP8, MRR1, MRS7, MSB2,
MSH3, MSN4, MSO1, MSS4, MTR10, MTS1, MUB1, MUC1, MUP1, MUQ1, MVB12, MXR1, MYO2, MYO5, NAD2, NAM7, NAP1, NCP1, NCR1, NDE1, NGG1, NIF3, NIP100, NIT2, NIT3,
NOT4, NPL4, NPR1, NTF2, NTH1, NUO1, NUP188, OBPA, OCH1, OFR1, OPI1, OPT1, OPT4, OPT5, OPT7, OPY2, OST1, OYE22, OYE32, PAN1, PCK1, PCL1, PCL5, PCT1, PDC11,
PDI1, PDK2, PDR16, PDS5, PEA2, PEP1, PEP7, PEX2, PEX22, PEX5, PEX6, PEX8, PFK1, PFK26, PFY1, PGA18, PGA22, PGA23, PGA25, PGA45, PGA52, PGA53, PGA54, PGA55, PGA56,
PGA63, PGA7, PGI1, PGM2, PHB2, PHO112, PHO113, PHO13, PHO15, PHO81, PHO84, PHO85, PHO87, PHO89, PHO91, PHR2, PIKA, PIKALPHA, PIL1, PIM1, PIN3, PIN4, PKC1, PKH2, PLB1,
PLC2, PLD1, PMA1, PMC1, PMI1, PMM1, PMT1, PMT2, PMT4, PMT6, PNG2, PNP1, POL1, POL2, POR1, POS5, POT1, POT1-2, POX1-3, PPE1, PPH21, PPT2, PPZ1, PR26, PRC2,
PRC3, PRD1, PRE2, PRE3, PRE6, PRE8, PRE9, PRK1, PRM9, PRO2, PRO3, PRP5, PRP8, PRS, PRX1, PSD2, PST1, PST2, PST3, PTC8, PTR3, PUP1, PUP2, PUT1, PUT2,
PXP2, PYC2, QCR2, QDR1, RAD16, RAD23, RAD50, RAD9, RAM1, RAX2, RBD1, RBR2, RBT1, RBT5, RBT7, RCE1, RCH1, RCK2, RCT1, RDH54, RDI1, REG1, RET2, REV3, RFA1,
RFC5, RFG1, RFX2, RGA2, RGS2, RGT1, RHD1, RHO1, RHO2, RHO3, RIB1, RIB3, RIB4, RIB5, RIM15, RIM2, RIM20, RIM8, RNR22, RNR3, ROB1, ROM2, RPM2, RPN1, RPN10,
RPN2, RPN3, RPN4, RPN5, RPN6, RPN7, RPN8, RPO21, RPT1, RPT2, RPT4, RPT5, RPT6, RSN1, RSP5, RSR1, RTA2, RTA3, RTS1, RXT3, SAC1, SAC3, SAH1, SAM2, SAM35,
SAP98, SAP99, SBP1, SCL1, SCT2, SDH12, SDH2, SEC13, SEC14, SEC15, SEC18, SEC2, SEC21, SEC22, SEC23, SEC24, SEC26, SEC3, SEC34, SEC4, SEC6, SEC61, SEC65, SEC7, SEC72,
SEF1, SEF2, SEN1, SEO1, SEP7, SER1, SER33, SET1, SET2, SET3, SFC1, SFH5, SFL2, SGA1, SGS1, SGT2, SHA3, SHE9, SHP1, SIN3, SIT4, SIZ1, SKI2, SKI3, SKN1,
SKN7, SKP1, SLA1, KER1, SLN1, SLP2, SMC4, SMF12, SMF3, SMT3, SNF2, SNF5, SNF7, SNQ2, SNT1, SNZ1, SOD1, SOD2, SOD4, SOK1, SOL3, SPA2, SPC19, SPC2, SPC3,
SPE1, SPE2, SPF1, SPO72, SPR3, SPS20, SPT23, SPT7, SRB1, SRB8, SRB9, SRR1, SRV2, SSA2, SSC1, SSD1, SSK1, SSK2, SSN3, SSN6, SSU72, SSU81, STB5, STE11, STE13,
STE24, STP4, STT3, STT4, SUA72, SUL2, SUT1, SVF1, SWR1, SYG1, SYN8, SYS3, TAC1, TAF145, TAF4, TAL1, TBP1, TCC1, TEA1, TEC1, TES15, TFB3, TFC4, TFP1, TFS1,
TGL99, THI4, THI6, THR1, THR4, THS1, TIF4631, TIM10, TIP120, TIP20, TKL1, TLG2, TNA1, TOA2, TOM1, TOR1, TPD3, TPI1, TPK2, TPM2, TPO3, TPS1, TRA1, TRP99, TRR1,
TRX1, TSA1, TSA1B, TSC2, TTR1, TUB2, TVP18, TYE7, UAP1, UBA1, UBP1, UBP13, UBP6, UBR1, UCF1, UGA1, UGA11, UGA2, UGA32, UGA4, UGP1, UGT51C1, UPC2, URA1, URA2,
USO1, USO6, UTR2, VAC7, VAC8, VAM3, VAN1, VAS1, VMA10, VMA13, VMA2, VMA4, VMA5, VMA7, VMA8, VPH1, VPS1, VPS11, VPS13, VPS17, VPS2, VPS20, VPS21, VPS27, VPS34,
VPS35, VPS53, VPS8, VRG4, VRP1, VTC3, WAR1, WBP1, WOR2, WOR3, WSC1, WSC4, XKS1, XOG1, YCK2, YCP4, YCS4, YDC1, YHB5, YIM1, YKT6, YMC2, YME1, YOX1, YPT1,
YPT52, YPT72, YRB1, YSA1, YUH2, YVC1, ZCF1, ZCF13, ZCF16, ZCF17, ZCF20, ZCF22, ZCF26, ZCF27, ZCF3, ZCF31, ZCF35, ZCF38, ZCF39, ZCF8, ZDS1, ZFU2, ZNC1, ZRT2, ZSF1,
ZWF1

RNA-seq analysis - WT vs TF Deletion (indirect evidence; PMID 31968241). Strain SN152. Condition: Grown in liquid YPD medium at 37°C for 2 hours in the presence of caffeine. Transcription factor gene deletion. Genes positively regulated (2056):
AAF1, ACB1, ACF2, ADH1, ADH2, ADH5, ADK1, ADO1, AGE2, AGE3, AIP2, ALA1, ALG1, ALG11, ALG2, ALG5, ALG6, ALG7, ALG9, ALP1, ALS3, ALS9, AMS1, AOX2, APA2,
APC1, APG7, APL2, APL4, APM1, APM4, APS3, ARC18, ARD, ARE2, ARF1, ARF3, ARG2, ARH2, ARL1, ARO1, ARO10, ARP1, ARP4, ARP9, ASF1, ASH2, ASK1, ATF1, ATG1,
ATG15, ATM1, AUT7, AVT4, AVT7, AXL2, BAT22, BBC1, BCK1, BEM1, BEM2, BEM3, BET2, BET4, BLP1, BMT1, BMT3, BMT5, BMT6, BMT9, BNA4, BNI1, BNI4, BNR1, BPH1,
BRF1, BRG1, BUB1, BUB3, BUD2, BUD31, BUD7, BZZ1, C1_00020C_A, C1_00030C_A, C1_00270W_A, C1_00310W_A, C1_00320W_A, C1_00420W_A, C1_00460W_A, C1_00530C_A, C1_00570C_A, C1_00660C_A, C1_00700W_A, C1_00760W_A, C1_00790W_A, C1_00810W_A, C1_00860W_A, C1_00920W_A, C1_01080W_A,
C1_01130W_A, GAC1, C1_01180C_A, C1_01190C_A, C1_01220C_A, HOT1, C1_01400C_A, C1_01460W_A, C1_01610C_A, C1_01630W_A, C1_01710W_A, NRI2, C1_01840C_A, C1_01860W_A, C1_01890C_A, C1_02000W_A, C1_02100W_A, C1_02160W_A, C1_02370C_A, C1_02380C_A, C1_02390W_A, C1_02410C_A, C1_02510W_A, PMP5, C1_02740C_A,
RSC2, C1_02940C_A, C1_03120W_A, C1_03180W_A, C1_03260W_A, ARP7, C1_03330C_A, C1_03360W_A, C1_03410W_A, SIP3, C1_03460C_A, C1_03490W_A, C1_03690W_A, C1_03750W_A, C1_03870C_A, C1_03940W_A, C1_04150C_A, C1_04160C_A, C1_04180W_A, BST1, C1_04220C_A, C1_04470C_A, C1_04490W_A, C1_04580C_A, C1_04590W_A,
C1_04620W_A, NEO1, C1_04860W_A, C1_04960C_A, C1_05100W_A, C1_05160C_A, C1_05200C_A, C1_05320C_A, C1_05370C_A, C1_05390C_A, C1_05440C_A, C1_05540C_A, C1_05690C_A, C1_05740C_A, C1_05750C_A, RSC9, C1_05790W_A, C1_05920W_A, C1_05930C_A, C1_06030C_A, C1_06190C_A, C1_06200W_A, C1_06250W_A, C1_06270W_A, C1_06480C_A,
C1_06590C_A, C1_06630W_A, C1_06640C_A, C1_06670W_A, C1_06920C_A, C1_06970C_A, C1_07010W_A, C1_07040C_A, C1_07050C_A, C1_07060C_A, C1_07100C_A, C1_07160C_A, C1_07260C_A, C1_07280C_A, C1_07360W_A, C1_07470C_A, C1_07490C_A, C1_07590C_A, C1_07780W_A, C1_07840W_A, C1_07850C_A, C1_07860W_A, C1_07980C_A, C1_07990C_A, C1_08140W_A,
C1_08150C_A, SFH1, C1_08240C_A, C1_08340C_A, C1_08350C_A, C1_08390C_A, C1_08440C_A, C1_08490W_A, YPK1, C1_08610C_A, C1_08680C_A, C1_08700W_A, C1_08730W_A, C1_08780W_A, C1_08800W_A, C1_08860C_A, MNN47, C1_09210C_A, C1_09220W_A, C1_09320C_A, C1_09340C_A, EFR3, C1_09430W_A, C1_09650W_A, RFA3,
C1_09780C_A, CUB1, C1_09930W_A, C1_10060C_A, C1_10090C_A, C1_10110W_A, C1_10140C_A, C1_10230C_A, C1_10420C_A, GPC1, C1_10630C_A, C1_10690W_A, C1_10710C_A, C1_10750C_A, C1_10840C_A, C1_10890C_A, C1_11080W_A, C1_11250W_A, C1_11320C_A, C1_11580W_A, C1_11610C_A, C1_11620W_A, C1_11670W_A, C1_11720W_A, C1_11730W_A,
C1_11740W_A, C1_11770C_A, C1_11800C_A, C1_11850W_A, C1_11920W_A, C1_11940C_A, C1_11950W_A, C1_12040W_A, C1_12110C_A, POM1, C1_12140W_A, C1_12150C_A, C1_12240C_A, C1_12250C_A, C1_12370W_A, C1_12430W_A, C1_12530C_A, C1_12640W_A, MMS2, C1_12660W_A, C1_12690C_A, C1_12740W_A, C1_12840W_A, C1_12880C_A, C1_12950W_A,
C1_13100W_A, C1_13190W_A, C1_13270W_A, C1_13280C_A, C1_13430C_A, C1_13770C_A, SMF13, APL1, C1_14090W_A, C1_14170W_A, C1_14190C_A, RSC8, C1_14310W_A, C1_14350W_A, C1_14470W_A, C2_00220C_A, C2_00350W_A, C2_00360C_A, C2_00510W_A, RSC58, C2_00590W_A, C2_00740C_A, C2_00760C_A, C2_00770W_A, RSC4,
C2_00940W_A, C2_01040W_A, C2_01250W_A, C2_01310W_A, C2_01420C_A, C2_01510C_A, C2_01660C_A, C2_01690W_A, C2_01720C_A, C2_01750C_A, C2_01910W_A, C2_01920C_A, C2_01930C_A, C2_02000W_A, C2_02040W_A, C2_02170W_A, C2_02420C_A, SDH8, C2_02660W_A, C2_02670C_A, C2_02800W_A, C2_02840C_A, C2_02870W_A, C2_02910W_A, C2_02920W_A,
C2_02930C_A, C2_03170W_A, C2_03260W_A, C2_03340W_A, C2_03460C_A, C2_03530W_A, MNN42, MNN41, C2_03780C_A, C2_03890W_A, C2_04000C_A, C2_04170C_A, C2_04180C_A, CWR1, C2_04400W_A, C2_04500W_A, C2_04620W_A, C2_04770W_A, C2_04780W_A, C2_04850C_A, C2_05040C_A, C2_05510C_A, C2_05530C_A, C2_05560W_A, C2_05570C_A,
C2_05580W_A, C2_05770W_A, C2_05800C_A, C2_05820W_A, C2_05850C_A, C2_05870W_A, C2_05880W_A, C2_05910W_A, C2_06280C_A, C2_06320W_A, C2_06490W_A, SKY2, C2_06740W_A, C2_06920C_A, HSH49, C2_07080C_A, SNF12, C2_07180W_A, C2_07200W_A, C2_07220W_A, C2_07280W_A, C2_07430C_A, C2_07650C_A, C2_07690W_A, C2_07720C_A,
C2_07770C_A, C2_07860W_A, C2_08020C_A, C2_08100W_A, YCK22, C2_08380C_A, C2_08390W_A, C2_08540C_A, C2_08690C_A, C2_08720W_A, C2_08770C_A, FPK1, C2_08920W_A, C2_08950W_A, C2_08960C_A, C2_09040W_A, C2_09050C_A, C2_09100C_A, C2_09240C_A, C2_09630C_A, C2_09670C_A, C2_09680W_A, C2_09710C_A, C2_09870W_A, C2_09910C_A,
C2_09960W_A, C2_09980W_A, C2_10170C_A, C2_10470C_A, C2_10600W_A, C2_10870W_A, C3_00010C_A, C3_00030C_A, C3_00050C_A, C3_00130C_A, C3_00210C_A, C3_00270C_A, C3_00360W_A, C3_00400C_A, C3_00470W_A, C3_00520W_A, C3_00610W_A, C3_00620C_A, C3_00630W_A, C3_00680C_A, C3_00730W_A, C3_00940W_A, C3_01190C_A, C3_01280W_A, C3_01540W_A,
SCM3, C3_01800C_A, PAL1, C3_02090C_A, PSP2, C3_02190C_A, C3_02200W_A, C3_02290W_A, C3_02340W_A, C3_02410C_A, STH1, YSY6, C3_02570W_A, C3_02710W_A, C3_02720W_A, C3_02750W_A, C3_02770C_A, NSG2, C3_02880W_A, C3_02910W_A, C3_02920W_A, WSS1, C3_02980C_A, C3_02990C_A, C3_03080W_A,
C3_03150W_A, C3_03160C_A, C3_03230C_A, C3_03370C_A, C3_03440C_A, C3_03460C_A, C3_03530W_A, PHB12, C3_03690W_A, C3_03830W_A, C3_03860W_A, C3_03920W_A, C3_03930W_A, C3_04130W_A, C3_04190W_A, C3_04330C_A, C3_04420W_A, C3_04460W_A, C3_04540C_A, C3_04620C_A, C3_04630W_A, C3_04690C_A, C3_04720C_A, C3_04730C_A, C3_04740C_A,
C3_04970C_A, C3_05010C_A, C3_05090C_A, C3_05360C_A, C3_05400C_A, C3_05410W_A, C3_05680W_A, C3_05750C_A, C3_05760W_A, C3_05790C_A, C3_05820W_A, C3_05940C_A, HAL3, C3_05990C_A, C3_06140W_A, C3_06270C_A, C3_06400C_A, C3_06410C_A, C3_06490W_A, C3_06550C_A, C3_06560W_A, C3_06670C_A, C3_06680C_A, C3_06690C_A, C3_06700C_A,
C3_06710W_A, C3_06800C_A, C3_06810W_A, TAF12, IML3, C3_07110W_A, C3_07140C_A, DRS2, C3_07280C_A, C3_07350W_A, C3_07370W_A, C3_07430W_A, C3_07460W_A, C3_07490W_A, HIR3, C3_07740W_A, C3_07770C_A, C3_07850W_A, C3_07940W_A, C4_00080C_A, C4_00190W_A, C4_00380W_A, C4_00460C_A, C4_00500W_A, C4_00590C_A,
C4_00680W_A, C4_00800W_A, C4_00840W_A, C4_00860C_A, C4_00910C_A, C4_00920C_A, C4_00950C_A, C4_01220C_A, C4_01230C_A, C4_01240C_A, C4_01420W_A, C4_01760W_A, C4_01780C_A, ATG11, C4_01800W_A, C4_01860C_A, C4_01910W_A, C4_01970W_A, C4_02040W_A, C4_02080W_A, GPI14, C4_02110W_A, C4_02160C_A, C4_02170C_A, C4_02330C_A,
C4_02420C_A, SLX4, CAC1, C4_02670W_A, C4_02720C_A, C4_02740W_A, C4_02860W_A, C4_02960W_A, C4_03000C_A, C4_03080W_A, C4_03090W_A, DNF3, C4_03130W_A, C4_03200C_A, C4_03290W_A, C4_03460C_A, C4_03560W_A, C4_03600C_A, C4_03690C_A, C4_03810W_A, C4_03860C_A, C4_03870C_A, C4_03880W_A, C4_03960W_A, C4_03990C_A,
C4_04140W_A, C4_04160W_A, C4_04180C_A, C4_04230W_A, C4_04240C_A, C4_04250W_A, C4_04270W_A, C4_04280C_A, C4_04300C_A, C4_04330C_A, C4_04350W_A, C4_04380C_A, SAK1, C4_04510W_A, C4_04600C_A, C4_04620C_A, C4_04660C_A, C4_04760C_A, C4_04980W_A, C4_05000W_A, C4_05080C_A, C4_05250W_A, C4_05340W_A, C4_05390W_A, C4_05440C_A,
C4_05630W_A, C4_05790W_A, C4_05900C_A, MZT1, NUM11, C4_06200W_A, TCA17, CCJ1, C4_06650W_A, C4_06660W_A, C4_06670W_A, C4_06730C_A, C4_06740C_A, C4_06940C_A, MNN46, C4_07080C_A, C4_07170C_A, C4_07200C_A, C4_07210W_A, C4_07220C_A, C4_07240W_A, C5_00060C_A, C5_00330C_A, EIP1, C5_00390C_A,
C5_00580W_A, C5_00750C_A, C5_01000C_A, C5_01090C_A, C5_01290C_A, C5_01440C_A, C5_01470C_A, C5_01960C_A, DOP1, C5_02140C_A, C5_02190C_A, C5_02350C_A, OPY1, SRG1, C5_02560C_A, C5_02680W_A, C5_02690W_A, C5_02780W_A, C5_02810W_A, SPT8, C5_03120W_A, C5_03140C_A, C5_03150W_A, C5_03210C_A, C5_03370C_A,
C5_03510C_A, C5_03560W_A, C5_03570W_A, C5_03780C_A, C5_03810C_A, C5_03830C_A, C5_03870C_A, C5_03880C_A, C5_03930C_A, C5_03940C_A, C5_04150C_A, C5_04180W_A, C5_04260W_A, C5_04320C_A, C5_04360C_A, C5_04410C_A, C5_04470C_A, C5_04480C_A, C5_04540C_A, C5_04550W_A, C5_04640C_A, C5_04790C_A, C5_04870W_A, C5_04890C_A, C5_04920C_A,
C5_04980W_A, C5_05040W_A, C5_05060C_A, C5_05070W_A, C5_05200C_A, C5_05210W_A, PSY4, C5_05270C_A, C5_05350W_A, C5_05440C_A, C5_05510C_A, C6_00090W_A, RHT1, C6_00170C_A, C6_00180C_A, C6_00190W_A, NUO3, C6_00210W_A, C6_00240C_A, C6_00250W_A, C6_00260W_A, C6_00270W_A, C6_00290W_A, C6_00310W_A, OCT1,
C6_00360C_A, C6_00380C_A, C6_00390W_A, C6_00400C_A, C6_00430C_A, C6_00490W_A, C6_00500C_A, C6_00520W_A, SME1, C6_00540W_A, C6_00550W_A, C6_00560W_A, C6_00630W_A, C6_00640C_A, C6_00660C_A, C6_00680C_A, C6_00690W_A, C6_00700C_A, C6_00710W_A, C6_00730W_A, C6_00760W_A, C6_00770C_A, C6_00800C_A, C6_00810C_A, GPX31,
C6_00890W_A, C6_00900C_A, AIP5, C6_00920W_A, C6_00940C_A, C6_00980C_A, C6_01050W_A, C6_01080C_A, C6_01090C_A, C6_01210W_A, C6_01220C_A, C6_01330C_A, C6_01340C_A, C6_01350W_A, C6_01360W_A, C6_01370W_A, C6_01380C_A, C6_01420C_A, C6_01460C_A, PMP1, C6_01550C_A, C6_01560W_A, C6_01590W_A, C6_01750C_A, C6_01780C_A,
C6_01850W_A, C6_01880W_A, C6_01920C_A, C6_01940W_A, C6_01950C_A, C6_01960W_A, C6_01980C_A, C6_02020C_A, C6_02030C_A, SLM2, C6_02090C_A, CMI1, C6_02110W_A, C6_02140W_A, C6_02160W_A, C6_02180W_A, C6_02190C_A, C6_02200C_A, C6_02210W_A, C6_02280W_A, C6_02300C_A, C6_02310W_A, C6_02330W_A, C6_02370C_A, C6_02410W_A,
C6_02430W_A, C6_02450W_A, C6_02460C_A, C6_02470W_A, C6_02490C_A, C6_02530C_A, C6_02540C_A, C6_02580W_A, C6_02620C_A, VPS9, C6_02640C_A, C6_02680W_A, C6_02720C_A, C6_02740W_A, C6_02760W_A, C6_02790C_A, C6_02800W_A, C6_02810C_A, C6_02880W_A, C6_02900C_A, C6_02930W_A, C6_02940C_A, C6_02960W_A, C6_02970C_A, C6_02980C_A,
C6_02990W_A, C6_03000C_A, C6_03040C_A, C6_03050C_A, C6_03090W_A, C6_03130W_A, C6_03150C_A, C6_03180C_A, EMF1, C6_03220W_A, C6_03260W_A, C6_03290W_A, C6_03300C_A, C6_03310W_A, C6_03330C_A, C6_03360C_A, C6_03370W_A, C6_03380W_A, C6_03390W_A, C6_03420W_A, C6_03430C_A, C6_03460W_A, C6_03470W_A, C6_03520C_A, C6_03550C_A,
CCZ1, C6_03590C_A, C6_03730C_A, C6_03780C_A, C6_03800C_A, PHO80, C6_03820C_A, C6_03910C_A, C6_03950C_A, C6_03960W_A, C6_03990C_A, C6_04050W_A, C6_04060W_A, C6_04080W_A, C6_04100W_A, C6_04110W_A, C6_04120C_A, C6_04180W_A, C6_04190C_A, C6_04230W_A, C6_04240W_A, C6_04250W_A, C6_04280W_A, C6_04290W_A, C6_04300W_A,
C6_04340W_A, C6_04370W_A, C6_04410C_A, C6_04420W_A, C6_04440C_A, C6_04450W_A, C6_04470C_A, C6_04480C_A, C6_04510C_A, C6_04550C_A, C6_04560W_A, C6_04650W_A, C7_00010C_A, C7_00030W_A, C7_00040C_A, C7_00060C_A, C7_00070C_A, C7_00120W_A, C7_00130W_A, C7_00140C_A, C7_00150W_A, C7_00200W_A, C7_00210C_A, C7_00220W_A, C7_00230W_A,
C7_00250C_A, C7_00260C_A, C7_00270W_A, C7_00300W_A, C7_00310C_A, C7_00340C_A, C7_00350C_A, C7_00380W_A, C7_00410C_A, C7_00420C_A, C7_00430W_A, C7_00450C_A, C7_00460W_A, CTR9, C7_00580C_A, C7_00600C_A, C7_00610C_A, C7_00630C_A, INP52, C7_00680W_A, C7_00760C_A, C7_00770W_A, C7_00780W_A, C7_00790W_A, C7_00830C_A,
GDA100, C7_00880C_A, C7_00910C_A, C7_00920C_A, KEX1, C7_01020C_A, C7_01040C_A, C7_01050W_A, MSC3, C7_01100C_A, C7_01150W_A, C7_01160C_A, MDM12, C7_01190W_A, C7_01230C_A, C7_01270C_A, C7_01280C_A, C7_01320W_A, QCE1, C7_01390W_A, C7_01400C_A, C7_01430C_A, C7_01440W_A, SPC72, C7_01480W_A,
C7_01490W_A, C7_01500W_A, COE2, C7_01600W_A, C7_01610W_A, C7_01650W_A, C7_01660C_A, C7_01700W_A, C7_01710W_A, C7_01720W_A, C7_01740C_A, MCP1, NSL1, C7_01910C_A, C7_01930C_A, C7_01940C_A, C7_01950W_A, C7_01960W_A, C7_01990C_A, C7_02010C_A, C7_02080W_A, C7_02110W_A, C7_02120C_A, C7_02160W_A, C7_02170C_A,
C7_02220C_A, C7_02290W_A, C7_02310C_A, C7_02350C_A, C7_02370W_A, C7_02450W_A, C7_02460C_A, C7_02470C_A, C7_02480W_A, LSM4, C7_02540W_A, C7_02550C_A, C7_02560W_A, C7_02630W_A, C7_02660C_A, C7_02670W_A, EPT1, C7_02780W_A, C7_02850W_A, DOA10, C7_02960C_A, C7_03000C_A, SAP190, C7_03030W_A, C7_03050W_A,
C7_03150W_A, C7_03160W_A, C7_03200C_A, C7_03230C_A, C7_03240W_A, C7_03260C_A, C7_03270W_A, C7_03280C_A, C7_03350C_A, C7_03370C_A, C7_03380W_A, C7_03480W_A, C7_03500W_A, SDD3, C7_03620C_A, C7_03640C_A, C7_03650W_A, C7_03660C_A, C7_03690W_A, C7_03730C_A, C7_03780C_A, C7_03800W_A, C7_03820C_A, C7_03840W_A, C7_03860W_A,
C7_03890C_A, C7_03970C_A, C7_03980W_A, C7_03990C_A, C7_04000W_A, SSQ1, C7_04060W_A, C7_04090C_A, ENV7, C7_04120W_A, C7_04150W_A, C7_04170W_A, C7_04200C_A, C7_04210C_A, C7_04240C_A, C7_04260W_A, C7_04280C_A, SYF2, C7_04310C_A, C7_04340C_A, CAC2, CAF16, CAN3, CAP4, CAS4,
CAT2, CBF1, CBP1, CCC1, CCE1, CCH1, CCN1, CCS1, CDA2, CDC10, CDC11, CDC12, CDC13, CDC14, CDC15, CDC20, CDC21, CDC23, CDC27, CDC28, CDC3, CDC34, CDC37, CDC39, CDC4,
CDC42, CDC43, CDC47, CDC50, CDC53, CDC55, CDC6, CDC7, CDC73, CDG1, CDR11, CEK2, CEX1, CGR1, CGT1, CHC1, CHK1, CHL4, CHS2, CHS3, CHS4, CHS6, CHS7, CHT4, CIRT4B,
CKS1, CLA4, CLB4, CLN3, CMK1, CMP1, COG4, COQ3, COQ4, COX13, COX15, COX19, COX5, COX7, CPH1, CPH2, CRD2, CRG1, CRH12, CRN1, CRP1, CRZ2, CR_00010C_A, CR_00060C_A, CR_00110W_A,
CR_00160C_A, NGS1, CR_00230W_A, CR_00280C_A, CR_00290W_A, CR_00370W_A, CR_00490W_A, CR_00690C_A, CR_00750C_A, CR_00820C_A, CR_00880W_A, CAB3, CR_00990W_A, PRP40, CR_01070W_A, TAF10, CR_01170W_A, CR_01180W_A, NNF1, CR_01420W_A, GPI15, CR_01440C_A, CR_01720W_A, CR_01820W_A, CR_02060W_A,
CR_02120C_A, CR_02300C_A, CR_02500W_A, CR_02660C_A, ATG13, CR_03020C_A, CR_03120W_A, CR_03240C_A, CR_03250C_A, CR_03260W_A, CR_03410W_A, CR_03470W_A, CR_03560W_A, CR_03710C_A, CR_03730C_A, CR_03780C_A, CR_03860C_A, CR_03870W_A, ARP5, CR_04350C_A, CR_04450C_A, CR_04490C_A, CR_04560C_A, CR_04850C_A, CR_04860C_A,
CR_05010W_A, BIR1, SAP155, CR_05310W_A, CR_05330W_A, CR_05360C_A, CR_05440W_A, CR_05540C_A, CR_05700C_A, CR_05710C_A, CR_05760C_A, CR_05800C_A, CR_05840W_A, CR_05860W_A, CR_05880W_A, CR_05960W_A, CR_05980W_A, CR_06010W_A, CR_06040W_A, CR_06170W_A, CR_06270W_A, CR_06290C_A, CR_06380C_A, CR_06430W_A, HRD1,
CR_06520C_A, CR_06550C_A, YBH3, CR_06650C_A, SPC97, CR_06780W_A, CR_06850C_A, CR_06920W_A, CR_07140C_A, CR_07160C_A, CR_07190W_A, CR_07220C_A, CR_07340C_A, CR_07350W_A, CR_07690W_A, CR_07830C_A, CR_07840C_A, CR_08040W_A, CR_08280W_A, CR_08300C_A, CR_08330W_A, CR_08420W_A, CR_08430W_A, CR_08440W_A, CR_08550W_A,
UBC9, CR_08650C_A, CR_08710W_A, CR_08900C_A, CR_08930C_A, CR_08980C_A, SLP3, CR_09040W_A, UBC7, CR_09440C_A, STU2, CR_09530C_A, CR_09560C_A, CR_09570W_A, CR_09580C_A, CR_09590W_A, CR_09610C_A, CR_09810W_A, CR_09930W_A, CR_10000C_A, CR_10020C_A, CR_10130W_A, CR_10180W_A, CR_10290C_A, CR_10390W_A,
CR_10440W_A, CR_10500C_A, CR_10530W_A, CR_10610C_A, CR_10730C_A, CSM1, CR_10800C_A, CSA1, CSC25, CSM3, CSP2, CST20, CST5, CTA1, CTA2, CTA24, CTA26, CTA3, CTA9, CTF18, CTF5, CTM1, CTR1, CTR2, CUP9,
CWH43, CYB5, CYC1, CYP1, CYR1, CYS3, DAC1, DAD1, DAD2, DAD3, DAD4, DAK2, DAM1, DAP1, DBF4, DBR1, DCC1, DCK1, DCW1, DDC1, DDR48, DED81, DEF1, DES1, DFG10,
DFG16, DFG5, DFI1, DIE2, DJP1, DLD2, DNA2, DOA1, DOS2, DOT1, DPB2, DPB4, DPM2, DPM3, DPP2, DPP3, DTD2, DUG3, DUR1,2, DUT1, DYN1, EAF6, EAF7, EBP1, ECE1,
ECI1, ECM17, ECM21, ECM22, ECM331, ECM39, ECM7, EMP70, ERG1, ERG11, ERG12, ERG251, ERG26, ERG27, ERG28, ERG3, ERG4, ERG5, ERP5, ERV1, ERV29, ERV46, ESA1, ESC4, ESP1,
EXG2, EXM2, EXO1, EXO70, EXO84, FAA2-3, FAB1, FAD1, FAR1, FAT1, FAV2, FBA1, FBP1, FCA1, FGR16, FGR17, FGR32, FGR34, FGR38, FGR44, FGR47, FGR51, FGR6-1, FGR6-10, FGR6-3,
FGR6-4, FKH2, FLC2, FLO8, FMP27, FPG1, FRP6, FZO1, GAL4, GAT1, GBP2, GCF1, GCN2, GCV1, GDH3, GDT1, GEF2, GIG1, GIN1, GIN4, GIR2, GIT3, GLC7, GLE2, GLN4,
GLO3, GLT1, GNA1, GNP1, GPA2, GPD1, GPD2, GPH1, GPI1, GPI13, GPI7, GPI8, GPM2, GPX1, GPX2, GPX3, GRR1, GSC1, GUP1, GYP1, GYP2, GYP5, GYP7, HAC1, HAL21,
HAL22, HAT1, HAT2, HCH1, HCM1, HEM13, HEM14, HET1, HEX1, HEX3, HFL1, HGC1, HGT1, HGT18, HGT3, HGT5, HGT6, HHF1, HHF22, HHO1, HHT1, HHT2, HHT21, HIP1, HIR1,
HIS1, HIS7, HLJ1, HMS1, HMX1, HOC1, HOG1, HOL4, HOM3, HOS3, HRK1, HRR25, HRT1, HRT2, HSE1, HSK3, HSL1, HSM3, HSP21, HSP60, HSP78, HSP90, HTA1, HTA2, HTB1,
HWP1, HWP2, HXK1, HXK2, HYR1, HYU1, IDP2, IFA21, IFE2, IFF11, IFF4, IFM1, IFR2, IFU5, IHD1, IHD2, ILS1, ILV1, ILV5, IML1, IML2, INO2, INO4, INP51, INT1,

Regulon: RTG3 regulon
Systematic name: C1_10990C_A
Product: Rtg3p
